Fatty acid biosynthesis in Klebsiella pneumoniae subsp. pneumoniae (strain ATCC 700721 / MGH 78578)

Class: Lipid metabolism

Member: Acyl carrier protein, gene acpP (KPN78578_10640), UniProt A6T7F4
  Location: Cytoplasm
  Function: Carrier of the growing fatty acid chain in fatty acid biosynthesis.
  Evidence for the pathway: by sequence model
Member: 3-hydroxydecanoyl-[acyl-carrier-protein] dehydratase, gene fabA (KPN78578_09580), UniProt A6T748, EC 4.2.1.59, 5.3.3.14
  a (3R)-hydroxyacyl-[ACP] = a (2E)-enoyl-[ACP] + H2O [RHEA:13097]
  (3R)-hydroxydecanoyl-[ACP] = (2E)-decenoyl-[ACP] + H2O [RHEA:41860]
  (2E)-decenoyl-[ACP] = (3Z)-decenoyl-[ACP] [RHEA:23568]
  Location: Cytoplasm
  Function: Necessary for the introduction of cis unsaturation into fatty acids. Catalyzes the dehydration of (3R)-3-hydroxydecanoyl-ACP to E-(2)-decenoyl-ACP and then its isomerization to Z-(3)-decenoyl-ACP. Can catalyze the dehydratase reaction for beta-hydroxyacyl-ACPs with saturated chain lengths up to 16:0, being most active on intermediate chain length.
  Evidence for the pathway: by sequence model
Member: Beta-ketoacyl-[acyl-carrier-protein] synthase III, gene fabH (KPN78578_10610), UniProt A6T7F1, EC 2.3.1.180
  malonyl-[ACP] + acetyl-CoA + H(+) = 3-oxobutanoyl-[ACP] + CO2 + CoA [RHEA:12080]
  Location: Cytoplasm
  Evidence for the pathway: by sequence model
